Gypc (MGI:MGI:1098566)
GO-CAM causal activity model. Organism: Mus musculus.

Other statements:
- Gypc (located in cortical cytoskeleton (part of erythrocyte)) [PMID 18723693]
- Gypc (located in membrane (part of erythrocyte)) [PMID 18723693]